Regulon: SahR regulon
Organism: Zymomonas mobilis subsp. mobilis ZM4
Source: RegPrecise 3
Regulator type: Transcription factor
Regulation mode: repressor
Size: 7 genes in 4 operons
Method: comparative genomics reconstruction; positions are relative to the first gene's start codon
Biological process: Methionine metabolism
Effector: S-adenosylhomocysteine
Regulator family: ArsR
Regulator locus tag: ZMO1748
Regulog: SahR - Sphingomonadales

Regulated operons:
Operon metK
  Site: ATATAAGGAAAGATTTATAT at -187 (score 5.2)
  metK (ZMO0273): S-adenosylmethionine synthetase (EC 2.5.1.6)
Operon ahcY
  Site: ACATAAAGAATTATTTATAT at -231 (score 5.8)
  ahcY (ZMO0182): Adenosylhomocysteinase (EC 3.3.1.1)
Operon metE
  Site: ATATAAACACATCTTTATAT at -316 (score 6.5)
  metE (ZMO1000): 5-methyltetrahydropteroyltriglutamate--homocysteine methyltransferase (EC 2.1.1.14)
Operon sahR-metF-metH2-metH
  Site: TCATAAAGATATCTTTATAT at -186 (score 6.5)
  sahR (ZMO1748): Transcriptional regulator of methionine metabolism, ArsR family
  metF (ZMO1747): 5,10-methylenetetrahydrofolate reductase (EC 1.5.1.20)
  metH2 (ZMO1746): 5-methyltetrahydrofolate--homocysteine methyltransferase (EC 2.1.1.13)
  metH (ZMO1745): 5-methyltetrahydrofolate--homocysteine methyltransferase (EC 2.1.1.13)
